Pathway figure: Schematic diagram of the regulatory mechanism of SNHG12 in GC cells
Paper: The long non-coding RNA SNHG12 promotes gastric cancer by activating the phosphatidylinositol 3-kinase/AKT pathway. Rui Zhang, et al. Aging (Albany NY). 2019 Dec 15;11(23):10902-10922. PMC6932881, F8
Possible Homo sapiens genes, matched automatically to the figure's text: AKT2, AKT3, AKT1, MAP2K1, MAP2K2, MAPK3, MAPK1, MMP2
